Organism: Homo sapiens
Source: DisGeNet, disease

Members (10):
1. CARD8, CCL2, CXCR3, IFNG, IL4, IL6, MSLN, TGFB1, TIMP2, TNC

Category: Pleural Diseases